MRPL42P5 (Homo sapiens): relations recorded in Comparative Toxicogenomics Database
This database curates links between chemicals and genes. Its gene-to-gene pairs are inferred by rule, often only because both genes are linked to the same chemical, so the cited papers may not show a direct effect.

MRPL42P5 has its expression controlled by INS [PMID 28628672].
MRPL42P5 is affected by 3-isobutyl-1-methyl-7H-xanthine [PMID 28628672]; 4,4'-sulfonyldiphenol [PMID 28628672]; cisplatin [PMID 27392435]; dexamethasone [PMID 28628672]; indometacin [PMID 28628672].